# hsa-miR-6720-3p

Organism: Homo sapiens
Source: miRTarBase
Content: experimentally tested microRNA to target interactions; genes are those of the organism named

Weak evidence from HITS-CLIP, PMID 21572407 (1):
TUBD1

Weak evidence from HITS-CLIP, PMID 23313552 (4):
HJURP, SLC24A4, TXNDC16, ZSWIM1

Weak evidence from HITS-CLIP, PMID 23824327 (24):
- ALDOA (aldolase, fructose-bisphosphate A)
- ATOH8 (atonal bHLH transcription factor 8)
- C1QTNF6 (C1q and TNF related 6)
- CAPZA2 (capping actin protein of muscle Z-line subunit alpha 2)
- CBX5 (chromobox 5)
- CDH7 (cadherin 7)
- CFAP298 (cilia and flagella associated protein 298)
- HEXA (hexosaminidase subunit alpha)
- IFNAR2 (interferon alpha and beta receptor subunit 2)
- INTS7 (integrator complex subunit 7)
- LPAR2 (lysophosphatidic acid receptor 2)
- MACC1 (MET transcriptional regulator MACC1)
- MAST3 (microtubule associated serine/threonine kinase 3)
- METTL21A (methyltransferase 21A, HSPA lysine)
- MGAM (maltase-glucoamylase)
- RESF1 (retroelement silencing factor 1)
- RNF14 (ring finger protein 14)
- TIMM8A (translocase of inner mitochondrial membrane 8A)
- TIPE1 (TNF alpha induced protein 8 like 1)
- TVP23C (trans-golgi network vesicle protein 23 homolog C)
- ULBP3 (UL16 binding protein 3)
- WDR13 (WD repeat domain 13)
- YIPF4 (Yip1 domain family member 4)
- ZNF451 (zinc finger protein 451)

Weak evidence from PAR-CLIP, PMID 20371350 (1):
SRSF2

Weak evidence from PAR-CLIP, PMID 22012620 (1):
- PSMB2 (proteasome 20S subunit beta 2)

Weak evidence from PAR-CLIP, PMID 22291592 (2):
PRLR, SLC16A10

Weak evidence from PAR-CLIP, PMID 23446348 (6):
SDHAF1 MRNIP TSLIG2 ABCB11 ISY1 SLC25A15

Weak evidence from PAR-CLIP, PMID 24398324 (1):
MAPK8IP3

Weak evidence from PAR-CLIP, PMID 26701625 (2):
- SOCS7 (suppressor of cytokine signaling 7)
- CEBPB (CCAAT enhancer binding protein beta)

Weak evidence from PAR-CLIP, PMID 27292025 (4):
- RPL14 (ribosomal protein L14)
- WFDC8 (WAP four-disulfide core domain 8)
- BCKDK (branched chain keto acid dehydrogenase kinase)
- TRIM65 (tripartite motif containing 65)
